# NtrC regulon

Organism: Phenylobacterium zucineum HLK1
Source: RegPrecise 3
Regulator type: Transcription factor
Regulation mode: activator (repressor)
Size: 9 genes in 3 operons
Method: comparative genomics reconstruction; positions are relative to the first gene's start codon

Regulated operons:
Operon glnB-glnA
  Site: CGCCCATTCCTTAGGCG at -140 (score 4.1)
  glnB (PHZ_c1573): Nitrogen regulatory protein P-II
  glnA (PHZ_c1572): Glutamine synthetase type I (EC 6.3.1.2)
Operon glnK
  Site: TGCACAGAAATCGGGCG at -211 (score 4)
  glnK (PHZ_c1361): nitrogen regulatory protein P-II
Operon nifR3-ntrB-ntrC-ntrY-ntrX-dat
  Site: TGATTAGAAAATGAGCA at -10 (score 4.6)
  nifR3 (PHZ_c1732): Nitrogen assimilation transcriptional regulator NtrX, Fis family
  ntrB (PHZ_c1731): Nitrogen regulation protein NR(II) (EC 2.7.3.-)
  ntrC (PHZ_c1730): Nitrogen regulation protein NR(I), Fis family
  ntrY (PHZ_c1729): Nitrogen regulation protein NtrY, sensor kinase (EC 2.7.3.-)
  ntrX (PHZ_c1728): Nitrogen assimilation transcriptional regulator NtrX, Fis family
  dat (PHZ_c1727): D-alanine aminotransferase (EC 2.6.1.21)

Biological process: Nitrogen assimilation
Effector: Phosphorylated NtrB, signal histidine kinase
Regulator family: Fis
Regulator locus tag: PHZ_c1730
Regulog: NtrC - Caulobacterales
